Organism: Pseudomonas aeruginosa PAO1
Location: Cytoplasm
General function: Involved in phosphoenolpyruvate carboxykinase (ATP) activity
Specific function: ATP + oxaloacetate = ADP + phosphoenolpyruvate + CO(2)

Metabolites
Adenosine triphosphate; ADP; Carbon dioxide; Oxalacetic acid; Phosphoenolpyruvic acid

Gene Ontology
Function: adenyl nucleotide binding; adenyl ribonucleotide binding; ATP binding; binding; carbon-carbon lyase activity; carboxy-lyase activity; catalytic activity; lyase activity; nucleoside binding; nucleotide binding; phosphoenolpyruvate carboxykinase (ATP) activity; phosphoenolpyruvate carboxykinase activity; purine nucleoside binding; purine nucleotide binding
Process: alcohol metabolic process; gluconeogenesis; glucose metabolic process; hexose metabolic process; metabolic process; monosaccharide metabolic process; small molecule metabolic process

Protein: Phosphoenolpyruvate carboxykinase [ATP] (pckA, PA5192); also called PEP carboxykinase, PEPCK, Phosphoenolpyruvate carboxylase